IL-6-type cytokine receptor ligand interactions

Organism: Homo sapiens
Source: Reactome R-HSA-6788467

Part of: Interleukin-6 family signaling

The members involved in (interleukin)-6-type cytokine signalling are the IL-6, IL-11, LIF (leukaemia inhibitory factor), OSM (oncostatin M), ciliary neurotrophic factor (CNTF), cardiotrophin-1 (CTF1) and cardiotrophin-like cytokine factor 1 (CLCF1). Receptors involved in recognition of the IL-6-type cytokines can be subdivided in the non-signalling alpha-receptors (IL6R, IL 11R, and CNTFR) and the signal transducing receptors (gp130, LIFR, and OSMR). The latter associate with JAKs and become tyrosine phosphorylated in response to cytokine stimulation (Heinrich et al. 1998, 2003). IL27 and IL35 belongs to IL12 cytokine family but they share gp130 as a component of signalling receptor, along with IL-6, IL-11, LIF, OSM, CNTF, CTF1 and CLCF1.
PMID: 9716487, 12773095

Steps (the source gives no order; links and order are inferred where one step's product is used by another):

Reaction 1: JAKs bind LIFR
Leukemia inhibitory factor receptor (LIFR) beta and Oncostatin M receptor (OSMR) constitutively associates with the JAK-TYK family of cytoplasmic protein tyrosine kinases in the absence of ligand. Activation of these kinases occur as a result of ligand-induced heterodimerzation of LIFR beta or OSMR with gp130 (Stahl et al. 1994, Hermanns et al. 2000).
Reaction: LIFR [plasma membrane] + JAK1, JAK2, (TYK2) [cytosol] → JAKs:LIFR [plasma membrane]
Where:
  JAK1, JAK2, (TYK2) = any of JAK1, JAK2, TYK2
  JAKs:LIFR = complex of LIFR, JAK1, JAK2, (TYK2)
PMID: 8272873, 10586060
Followed by: step 5, step 2, step 3

Reaction 2: LIF binds LIFR
Leukemia inhibitory factor (LIF), initially named for its ability to cause myeloid leukemic cells to differentiate into macrophages (Gearing et al. 1987) is a member of the interleukin-6 (IL-6)-related cytokines. It possesses overlapping function with other IL-6 family members. The pleiotrophic effects of LIF in many physiological systems include proliferation, differentiation, and cell survival (Hilton 1992, Metcalf 1992). It exerts numerous effects in the nervous system, promote gliogenesis, support neural stem cell (NSC) renewal (Bonni et al. 1997, Hermanson et al. 2002, Pitman et al. 2004) and also been implicated in the expression of various cytokines. LIF exerts its effects by binding to a bipartite membrane receptor complex that consists of the LIF receptor subunit (LIFR) and the glycoprotein (gp)130 subunit and activates STAT3. LIF initially binds LIFR and the LIFR Ig-like domains contributes to LIF binding (Bitard et al. 2003).
Reaction: JAKs:LIFR [plasma membrane] + LIF [extracellular region] → LIF:LIFR:JAKs [plasma membrane]
Where:
  LIF:LIFR:JAKs = complex of JAKs:LIFR, LIF
PMID: 9334309, 3127201, 12601009, 1457124, 1566332, 12410313, 15519241

Reaction 3: CTF1 binds LIFR:JAKs
Cardiotrophin-1 (CTF1/CT-1) is a member of the IL-6 family of cytokines which was originally discovered as a factor which can induce hypertrophy of cardiac myocytes both in vitro and in vivo (Pennica et al. 1995a). Subsequently, CTF1 has been shown to have a wide variety of different effects on cardiac and non cardiac cells including the ability to stimulate the survival of both cardiac and neuronal cells (Latchman 1999). Leukemia inhibitory factor (LIF), CTF1, and oncostatin M (OSM) are four helix bundle cytokines acting through a common heterodimeric receptor composed of gp130 and LIF receptor (LIFR) (Pennica et al. 1995b).
Reaction: JAKs:LIFR [plasma membrane] + CTF1 [extracellular region] → CTF1:LIFR:JAKs [plasma membrane]
Where:
  CTF1:LIFR:JAKs = complex of JAKs:LIFR, CTF1
PMID: 11834704, 10583628, 7738033, 7862649

Reaction 4: gp130:JAKs bind CNTFR
Members of the interleukin-6 (IL-6) cytokines, IL-6, IL-11, leukemia inhibitory factor (LIF), oncostatin M (OSM) cardiotrophin-1 (CT-1) and cardiotrophin-like cytokine (CLC) share one or both of the receptor signal transducing subunits glycoprotein (gp) 130 and LIFR in their respective receptor complexes (Taga et al. 1997). gp130 (also known as CD130) is the central signal transducer of the interleukin-6 (IL6)-related cytokines. It is expressed in almost all organs, including heart, kidney, spleen, liver, lung, placenta, and brain. Mice lacking gp130 gene results in embryonic lethality at day 12.5 (Yoshida et al. 1996). CNTFR alpha bound to CNTFR or CLCF1:CRLF1 complex recruits gp130 by binding to the cytokine-binding domain (CBD) of gp130 (Man et al. 2003).
Reaction: IL6ST:JAK1, JAK2, (TYK2) + CNTF:CNTFR,CRLF1:CLCF1:CNTFR → CNTF:CNTFR,CRLF1:CLCF1:CNTFR:IL6ST:JAK1, JAK2, (TYK2)
Compartment: plasma membrane
Where:
  IL6ST:JAK1, JAK2, (TYK2) = complex of IL6ST, JAK1, JAK2, (TYK2)
  CNTF:CNTFR,CRLF1:CLCF1:CNTFR = any of CNTF:CNTFR, CNTFR:CRLF1:CLCF1
  CNTF:CNTFR = complex of CNTFR, CNTF
  CNTFR:CRLF1:CLCF1 = complex of CNTFR, CRLF1:CLCF1
  CRLF1:CLCF1 = complex of CRLF1, CLCF1
  CNTF:CNTFR,CRLF1:CLCF1:CNTFR:IL6ST:JAK1, JAK2, (TYK2) = complex of IL6ST:JAK1, JAK2, (TYK2), CNTF:CNTFR,CRLF1:CLCF1:CNTFR
PMID: 7852997, 12707266, 9143707, 8552649
Follows, from another pathway: JAK1,JAK2,(TYK2) bind IL6ST (in Activation of STAT3 by cadherin engagement)
Followed by: step 5

Reaction 5: LIFR:JAKs bind gp130:JAKs:CNTFR
The cytokine receptor gp130 is the shared signalling subunit of the interleukin (IL)-6-type cytokines. IL-6 and IL-11 signal through gp130 homodimer whereas leukaemia inhibitory factor (LIF), ciliary neurotrophic factor receptor (CNTFR), Cardiotrophin-like cytokine factor 1 (CLCF1), Cardiotrophin-1 (CT-1) and Oncostatin-M (OSM) exerts its action through a heterodimer of gp130 and the LIF receptor (LIFR) (Heinrich et al. 2003, Giese et al. 2005). LIFR beta structure closely resembles that of gp130 and upon ligand binding forms gp130:LIFR beta heterodimer. Finally CNTFR alpha complexed with this signal transducing heterodimer converts into functional tripartite CNTF receptor and induces phosphorylation of both gp130 and LIFR beta (Davis et al. 1993, Stahl & Yancopoulos 1994). Formation of the tripartite complex then leads to activation of Janus family kinases, JAK1, 2, 3, and TYK2 and phosphorylation of tyrosine residues on the cytoplasmic domain of gp130 (Kass 2011).
Reaction: JAKs:LIFR + CNTF:CNTFR,CRLF1:CLCF1:CNTFR:IL6ST:JAK1, JAK2, (TYK2) → CNTF:CNTFR,CRLF1:CLCF1:CNTFR:gp130:JAKs:LIFR:JAKs
Compartment: plasma membrane
Where:
  CNTF:CNTFR,CRLF1:CLCF1:CNTFR:gp130:JAKs:LIFR:JAKs = complex of JAKs:LIFR, CNTF:CNTFR,CRLF1:CLCF1:CNTFR:IL6ST:JAK1, JAK2, (TYK2)
PMID: 11943154, 8390097, 9238703, 21715184, 16051226

Reaction 6: IL11 binds IL11RA
The Interleukin-11 receptor alpha chain (IL11RA) belongs to the IL6 receptor family. Interleukin-11 (IL11) first interacts with IL11RA with a low affinity (Kd = 10 nM) forming an IL11:IL11RA complex which subsequently interacts with Interleukin-6 receptor beta subunit (IL6ST,gp130) forming a high-affinity (Kd = 300–800 pM) and signal-transducing complex (Yin et al. 1993, Hilton et al. 1994).
Reaction: IL11 [extracellular region] + IL11RA [plasma membrane] → IL11RA:IL11 [plasma membrane]
Where:
  IL11RA:IL11 = complex of IL11, IL11RA
PMID: 9560294, 7670098, 7957045, 8360477
Followed by: step 7

Reaction 7: IL11:IL11RA binds IL6ST:JAK1,JAK2,(TYK2)
Interleukin-11 receptor alpha subunit (IL11RA) binds interleukin-11 (IL11) with low affinity but for high affinity binding and signaling must associate with interleukin-6 receptor beta subunit (IL6ST, gp130).
Reaction: IL11RA:IL11 + IL6ST:JAK1, JAK2, (TYK2) → IL6RA:IL6:IL6RB:JAKs
Compartment: plasma membrane
Where:
  IL6RA:IL6:IL6RB:JAKs = complex of IL11RA:IL11, IL6ST:JAK1, JAK2, (TYK2)
PMID: 7957045, 8637716

Reaction 8: CRLF1 binds CLCF1
Cardiotrophin-like cytokine factor 1 (CLCF1 also referred as NNT1 or BSF3) binds to the tripartite CNTFR complex and activates Jak-STAT, MAPK and PI3/Akt signaling pathways in various cell systems. Function of CLCF1 includes neurotrophic and B cell stimulatory effects, as well as neuroimmunoendocrine modulation of corticotroph function. Cellular secretion of CLCF1 requires heteromeric complex formation with other IL-6 family member cytokine receptor-like factor 1 (CRLF1 also called CLF1). It is a secreted receptor belonging to the interleukin-6 family of cytokines. This heteromeric CRLF1:CLCF1 is a stable sectreted complex that acts as a second ligand for ciliary neurotrophic factor receptor (CNTFR) tripartite receptor complex (Elson et al. 2000, Vlotides et al. 2004).
Reaction: CRLF1 + CLCF1 → CRLF1:CLCF1
Compartment: extracellular region
PMID: 15450249, 10966616
Followed by: step 9

Reaction 9: CRLF1:CLCF1 binds CNTRF
On target cells ciliary neurotrophic factor (CNTF), and cardiotrophin-like cytokine factor 1 (CLCF1) first bind their specific ligand binding component, CNTF alpha-receptor (CNTFR) subunit and induce STAT3 phosphorylation (Elson et al. 2000, Lelievre et al. 2001). CNTFR then recruits glycoprotein (gp)130, and finally complexes with leukemia inhibitory factor receptor (LIFR) beta (Stahl & Yancopoulos 1994).
Reaction: CNTFR [plasma membrane] + CRLF1:CLCF1 [extracellular region] → CNTFR:CRLF1:CLCF1 [plasma membrane]
PMID: 11294841, 7852997, 18246092, 10966616, 8552649, 21715184

Reaction 10: JAKs bind OSMR
Leukemia inhibitory factor receptor (LIFR) beta and Oncostatin M receptor (OSMR) constitutively associates with the JAK-TYK family of cytoplasmic protein tyrosine kinases in the absence of ligand. Activation of these kinases occur as a result of ligand-induced heterodimerzation of LIFR beta or OSMR with gp130 (Stahl et al. 1994, Hermanns et al. 2000).
Reaction: OSMR [plasma membrane] + JAK1, JAK2, (TYK2) [cytosol] → JAKs:OSMR [plasma membrane]
Where:
  JAKs:OSMR = complex of OSMR, JAK1, JAK2, (TYK2)
PMID: 8272873, 10586060

Reaction 11: OSM binds LIFR:JAKs,OSMR:JAKs
Oncostatin M (OSM) is a multifunctional cytokine produced by bone microenvironment by cells of both mesenchymal and hematopoietic origin, including osteocytes, osteoblasts, macrophages and T lymphocytes (Brown et al. 1987, Malik et al. 1989). It belongs to the interleukin-6 (IL-6) subfamily and shares properties with all the members of the family but is closely related to leukemia inhibitory factor (LIF) structurally and functionally and it infact utilizes the LIF receptor (LIFR) in addition to its specific receptor OSMR. In humans, there are two types of functional OSM receptor complexes: the type I OSM receptor complex consisting of gp130 and LIF receptor (LIFR) subunits, and the type II OSM receptor complex consisting of gp130 and OSM receptor beta (OSMRbeta) subunits (Chen & Benveniste 2004, Thoma et al. 1994, Gomez-Lechon 1999). Upon association with its specific receptor complexes OSM, then activates two major signaling pathways: Janus Kinase-Signal Transducers and Activators of Transcription (JAK-STAT) and Mitogen-Activated Protein Kinase (MAPK), to regulate downstream events. OSM is involved in the regulation of complex cellular processes such as growth regulation, differentiation, gene expression, and cell survival in humans (Tanaka & Miyajima 2004).
Reaction: OSM [extracellular region] + LIFR:JAKs,OSMR:JAKs [plasma membrane] → OSM:OSMR,LIFR [plasma membrane]
Where:
  LIFR:JAKs,OSMR:JAKs = any of JAKs:LIFR, JAKs:OSMR
  OSM:OSMR,LIFR = complex of OSM, LIFR:JAKs,OSMR:JAKs
PMID: 3117884, 2779549, 12811586, 15450253, 8119965, 10579456

Reaction 12: IL31:IL31RA:JAK1 binds OSMR:JAK1
Interleukin-31 (IL31) signals via a heterodimeric receptor composed of Interleukin-31 receptor A (IL31RA) and the Oncostatin M receptor (OSMR). IL31 binds first to IL31RA (LeSaux et al. 2010). This initial binding is essential for subsequent binding to OSMR, possibly because binding induces a conformational change in IL31. The resulting IL31:IL31RA complex recruits OSMR, which increases the strength of IL31 binding and is essential for subsequent STAT signaling (Diveu et al. 2004, Maier et al. 2015). As the pre-association of IL31RA with JAK1 is unproven this event is represented as a black-box.
Reaction: IL31:IL31RA:JAK1 + OSMR:JAK1 → IL31:IL31RA:JAK1:OSMR:JAK1
Compartment: plasma membrane
Where:
  IL31:IL31RA:JAK1 = complex of IL31, IL31RA:JAK1
  IL31RA:JAK1 = complex of JAK1, IL31RA
  OSMR:JAK1 = complex of OSMR, JAK1
  IL31:IL31RA:JAK1:OSMR:JAK1 = complex of IL31:IL31RA:JAK1, OSMR:JAK1
PMID: 19920145, 26306032, 15627637

Reaction 13: OSM,LIF,CTF1 receptor complex binds gp130
Glycoprotein (gp)130 is the common signal transducer for LIF, OSM and CTF1 receptor complexes. gp130/OSMRbeta complex is used solely by OSM, the gp130/LIFR complex is shared by the three receptors LIF, OSM and CTF1. Binding of OSM to either the gp130/LIFR or the gp130/OSMRbeta complex triggers the activation of multiple members of the Janus kinase (JAK) family.
Reaction: IL6ST + LIF,OSM,CTF1 receptor complex → LIF,OSM receptor complex:gp130
Compartment: plasma membrane
Where:
  LIF,OSM,CTF1 receptor complex = any of LIF:LIFR:JAKs, OSM:OSMR,LIFR, CTF1:LIFR:JAKs
  LIF,OSM receptor complex:gp130 = complex of IL6ST, LIF,OSM,CTF1 receptor complex
PMID: 2779549, 15519241

Reaction 14: CNTF binds CNTFR complex
Ciliary neurotrophic factor (CNTF) is a cytokine a member of the interleukin-6 (IL6) family, expressed in glial cells within the central and peripheral nervous systems. It stimulates gene expression, cell survival or differentiation in a variety of neuronal cell types such as sensory, sympathetic, ciliary and motor neurons. CNTF is not essential for neural development, but instead acts in response to injury or other stresses. CNTF transduces signal by binding to its receptor complex. This receptor complex consists of a ligand-binding component, CNTF receptor (CNTFR), associated with two signaling receptor components, gp130 and leukemia inhibitory factor receptor (LIFR). The three CNTF receptor components are initially unassociated on the cell surface, and are brought together in step-wise fashion upon CNTF binding. CNTF first binds to CNTFR alpha, then recruits gp130, and finally complexes with LIFR beta (Sleeman et al. 2000, Stahl & Yancopoulos 1994, Robledo et al. 1996).
Reaction: CNTFR [plasma membrane] + CNTF [extracellular region] → CNTF:CNTFR [plasma membrane]
PMID: 10812968, 8627290, 7852997

Members (17): CLCF1, CNTF, CNTFR, CRLF1, CTF1, IL11, IL11RA, IL31, IL31RA, IL6ST, JAK1, JAK2, LIF, LIFR, OSM, OSMR, TYK2